cysteine biosynthesis III (mammalian) (PWY-6292)

Organism: Pseudomonas aeruginosa PAO1
Source: PAMDB

Reactions of these enzymes among the pathway's metabolites
1. L-Methionine + Water + Adenosine triphosphate => Phosphate + Pyrophosphate + S-adenosyl-L-methionine; enzyme: S-adenosylmethionine synthase (metK)
2. L-homocysteine + L-serine => L-cystathionine + H2O; enzyme: cystathionine beta-synthase methylcysteine synthase; beta-thionase; serine sulfhydrase (PA0399)

Proteins
S-adenosylmethionine synthase (metK, PA0546); S-adenosyl-L-homocysteine hydrolase adenosylhomocysteinase (adohcyase) (sahH, PA0432); probable cysteine synthase probable O-acetylserine sulfhydrylase (PA2104); cystathionine beta-synthase methylcysteine synthase; beta-thionase; serine sulfhydrase (PA0399); probable cystathionine gamma-lyase cystathionase; gamma-cystathionase; cysteine desulfhydrase; cystine desulfhydrase; homoserine dehydratase; homoserine deaminase (PA0400)

Metabolites
2-oxobutanoate; ammonium; 2-iminobutanoate; H+; (2Z)-2-aminobut-2-enoate; L-cysteine; L-serine; L-cystathionine; S-adenosyl-L-homocysteine; L-homocysteine; adenosine; H2O; L-methionine; ATP; phosphate; diphosphate; S-adenosyl-L-methionine